Complex: CCND2-CDK4 complex
Species: Homo sapiens
Database: CORUM
Description: Endogenous D-type cyclins, acting with cdk4/6, are able to phosphorylate pRb only partially, a process that is likely to be completed by cyclin E-cdk2 complexes.
Functions: mitotic cell cycle; nucleus; protein phosphorylation; cyclin D2-CDK4 complex
Cell line: SaOS-2 cells; U2-OS cells
Purification: coimmunoprecipitation; far western blotting; fluorescence microscopy
Reference: PMID 9447971

Subunits (2):
- CCND2 (cyclin D2): G1/S-specific cyclin-D2
- CDK4 (cyclin dependent kinase 4): Cyclin-dependent kinase 4
